EC 1.14.14.127: methyl farnesoate epoxidase (BRENDA)
Synonyms: CYP15A1, CYP15A1 protein, EC 1.14.13.202, EcMFE, methylfarnesoate epoxidase, MFE
MetaCyc pathways: juvenile hormone III biosynthesis I

Protein:
- Locusta migratoria, Diploptera punctata, Periplaneta americana, Bombus terrestris terrestris [Feyereisen 1981, Andersen 1995, Pratt 1984, Jedlicka 2016]
- A0A286LD89 (collected from colonies kept in the Meliponary of the University of Uberlandia, MG Brazil); Melipona scutellaris [Cardoso-Junior 2017]
- A0A2C9DK12; Epicauta chinensis [Jiang 2017]
- AUGUSTUS-3.0.2_02551 (D6WFY6); Tribolium castaneum [Minakuchi 2015]
- cyp15A1 (D6CJJ9); Blattella germanica [Abrisqueta 2014]
- CYP15A1 (Q6R7M4); Diploptera punctata [Daimon 2013, Helvig 2004]

Natural substrates and products:
- methyl (2E,6E)-farnesoate + [reduced NADPH-hemoprotein reductase] + O2 -> juvenile hormone III + [oxidized NADPH-hemoprotein reductase] + H2O; Bombus terrestris terrestris, Blattella germanica, Melipona scutellaris, Epicauta chinensis [Jedlicka 2016, Abrisqueta 2014, Cardoso-Junior 2017, Jiang 2017]
- methyl (2E,6E)-farnesoate + [reduced NADPH-hemoprotein reductase] + O2 -> juvenile hormone III + [oxidized NADPH-hemoprotein reductase] + H2O (the enzyme, found in insects except for Lepidoptera (moths and butterflies) is specific for methyl farnesoate); Diploptera punctata [Daimon 2013, Helvig 2004]

Substrates and products:
- no activity with farnesol, farnesal, farnesoic acid, juvenile hormone III, 3,7,11-trimethyl-dodecanol, geranyl geraniol, farnesyl methyl ether, and geraniol and the fatty acids, lauric acid, and arachidonic acid; Diploptera punctata [Helvig 2004]
- (2E,6E)-farnesoate + [reduced NADPH-hemoprotein reductase] + O2 -> ? + [oxidized NADPH-hemoprotein reductase] + H2O; Tribolium castaneum [Minakuchi 2015]
- methyl (2E,6E)-farnesoate + [reduced NADPH-hemoprotein reductase] + O2 -> ? (epoxidation is 12% compared to epoxidation of methyl (2E,6E)-farnesoate); Diploptera punctata [Helvig 2004]
- methyl (2E,6E)-farnesoate + [reduced NADPH-hemoprotein reductase] + O2 -> juvenile hormone III + [oxidized NADPH-hemoprotein reductase] + H2O (product: 2E,6E isomer, product has 10R configuration); Locusta migratoria [Feyereisen 1981]
- methyl (2E,6E)-farnesoate + [reduced NADPH-hemoprotein reductase] + O2 -> juvenile hormone III + [oxidized NADPH-hemoprotein reductase] + H2O (product: product has (10R)-configuration); Tribolium castaneum [Minakuchi 2015]
- methyl (2E,6E)-farnesoate + [reduced NADPH-hemoprotein reductase] + O2 -> juvenile hormone III + [oxidized NADPH-hemoprotein reductase] + H2O (the enzyme is specific for methyl (2E,6E)-farnesoate i.e. (2E,6E)-3,7,11-trimethyl-2,6-dodecatrienoate. The enzyme produces juvenile hormone III with a ratio of 98:2 in favor of the natural (10R)-epoxide enantiomer. No activity with methyl (2Z,6Z)-farnesoate, methyl (2Z,6E)-farnesoate; product: juvenile hormone III i.e. methyl (2E,6E,10R,11S)-10,11-epoxy-3,7,11-trimethyldodeca-2,6-dienoate); Diploptera punctata [Helvig 2004]

Cofactors:
- cytochrome P-450 (a heme-thiolate protein); Diploptera punctata [Helvig 2004]
- cytochrome P450; Blattella germanica, Melipona scutellaris [Abrisqueta 2014, Cardoso-Junior 2017]
- cytochrome P450 (cytochrome P450 conserved site is located at amino acids 432-441); Epicauta chinensis [Jiang 2017]
- NADPH-hemoprotein reductase (A flavoprotein containing both FMN and FAD. This enzyme catalyses the transfer of electrons from NADPH, an obligatory two-electron donor, to microsomal P-450 monooxygenases, EC 1.14.14._); Bombus terrestris terrestris, Blattella germanica, Melipona scutellaris, Epicauta chinensis [Jedlicka 2016, Abrisqueta 2014, Cardoso-Junior 2017, Jiang 2017]

Inhibitors (-):
- inhibition 1,5-disubstituted imidazoles; Diploptera punctata [Helvig 2004]
- 1-(2-methylpropyl)-5-[4-([4-[3-(trifluoromethyl)-3H-diaziren-3-yl]benzyl]oxy)phenyl]-1H-imidazole (bifunctional compound, inhibits juvenile hormone III synthesis by intact glands as well as methyl farnesoate epoxidation by gland homogenates. Using the compound, a radiolabeled and photoactivatable diazirine or benzophenone group can be introduced to label the hydrophobic substrate binding site of the enzyme); Diploptera punctata [Andersen 1995]
- 5-(2-(benzyloxy)phenyl)-1-(3,7-dimethyloct-6-en-1-yl)-1H-imidazole; Diploptera punctata [Helvig 2004]
- 5-(3-[[(2E)-3,7-dimethylocta-2,6-dien-1-yl]oxy]phenyl)-1-(2-methylpropyl)-1H-imidazole; Diploptera punctata [Helvig 2004]
- 5-[3-(benzyloxy)phenyl]-1-(2-methylpropyl)-1H-imidazole; Diploptera punctata [Helvig 2004]
- [4-([4-[1-(2-methylpropyl)-1H-imidazol-5-yl]phenoxy]methyl)phenyl](phenyl)methanone (bifunctional compound, inhibits juvenile hormone III synthesis by intact glands as well as methyl farnesoate epoxidation by gland homogenates. Using the compound, a radiolabeled and photoactivatable diazirine or benzophenone group can be introduced to label the hydrophobic substrate binding site of the enzyme); Diploptera punctata [Andersen 1995]
- carbon monoxide/oxygen atmosphere (half-maximal inhibition at a CO/O ratio of 4.0. Inhibition is reversed by white-light irradiation); Locusta migratoria [Feyereisen 1981]
- cytochrome c (inhibition by oxidized cytochrome c, 20 microM, 52.4% residual activity); Locusta migratoria [Feyereisen 1981]
- methyl (2E,6E)-3,7-dimethyl-8-(3,4-methylenedioxyphenoxy)-octadienoate (inhibits juvenile hormone biosynthesis in vitro by spontaneously active glands, presumably by direct inhibition of the epoxidase, and also inhibits the production of total methyl ester); Periplaneta americana [Pratt 1984]
- NADP+ (2 mM, 57.2% residual activity); Locusta migratoria [Feyereisen 1981]

IC50:
- 0.000025 mM for 5-[3-(benzyloxy)phenyl]-1-(2-methylpropyl)-1H-imidazole (pH 7.7, 30°C, inhibition of methyl (2E,6E)-farnesoate epoxidation by recombinant CYP15A1 in a reconstituted system); Diploptera punctata [Helvig 2004]
- 0.0002 mM for 5-(3-[[(2E)-3,7-dimethylocta-2,6-dien-1-yl]oxy]phenyl)-1-(2-methylpropyl)-1H-imidazole (pH 7.7, 30°C, inhibition of methyl (2E,6E)-farnesoate epoxidation by recombinant CYP15A1 in a reconstituted system); Diploptera punctata [Helvig 2004]
- 0.0003 mM for [4-([4-[1-(2-methylpropyl)-1H-imidazol-5-yl]phenoxy]methyl)phenyl](phenyl)methanone (pH 7.3, 30°C); Diploptera punctata [Andersen 1995]
- 0.0109 mM for 1-(2-methylpropyl)-5-[4-([4-[3-(trifluoromethyl)-3H-diaziren-3-yl]benzyl]oxy)phenyl]-1H-imidazole (pH 7.3, 30°C); Diploptera punctata [Andersen 1995]
- 0.06 mM for 5-(2-(benzyloxy)phenyl)-1-(3,7-dimethyloct-6-en-1-yl)-1H-imidazole (pH 7.7, 30°C, inhibition of methyl (2E,6E)-farnesoate epoxidation by recombinant CYP15A1 in a reconstituted system); Diploptera punctata [Helvig 2004]

KM:
- 0.0077 mM for methyl (2E,6E)-farnesoate (pH 8.0, 30°C); Locusta migratoria [Feyereisen 1981]
- 0.38 mM for methyl (2E,6E)-farnesoate (pH 7.7, 30°C); Diploptera punctata [Helvig 2004]

kcat:
- 0.003-0.005 s-1 for methyl (2E,6E)-farnesoate (pH 7.7, 30°C); Diploptera punctata [Helvig 2004]

Function:
- malfunction (BgInR knockdown leads to a severe inhibition of juvenile hormone synthesis in adult female corpora allata, with a concomitant reduction of mRNA levels corresponding to 3-hydroxy-3-methylglutaryl coenzyme A (HMG-CoA) synthase-1, HMG-CoA synthase-2, HMG-CoA reductase and methyl farnesoate epoxidase, phenotype, overview); Blattella germanica [Abrisqueta 2014]
- malfunction (interference of gene EcMFE significantly inhibits the biosynthesis of cantharidin in male Epicauta chinensis after mating); Epicauta chinensis [Jiang 2017]
- metabolism (juvenile hormone is finally synthesized via methylation and epoxidation regulated by JH acid O-methyltransferase (JHAMT) and methyl farnesoate epoxidase (MFE), respectively. Genes EcMFE and EcJHEH may be involved in the biosynthesis of cantharidin, but juvenile hormone III (JH III) might not be the direct precursor of cantharidin. Cantharidin is a monoterpene that is proposed to be constituted of two isoprene units. Cantharidin is biosynthesized via the mevalonate pathway that can also synthesize JH III); Epicauta chinensis [Jiang 2017]
- metabolism (the enzyme catalyzes the final step in juvenile hormone, JH, biosynthesis); Melipona scutellaris [Cardoso-Junior 2017]
- metabolism (the enzyme catalyzes the final step of juvenile hormone III biosynthesis); Bombus terrestris terrestris [Jedlicka 2016]
- metabolism (the enzyme is important in the biosynthesis and regulation of juvenile hormone in the JH specific pathway); Blattella germanica [Abrisqueta 2014]
- physiological function (RNAi-mediated knockdown of CYP15A1 in the pre-final larval instar does not result in precocious metamorphosis to pupa. The double knockdown of juvenile hormone acid O-methyltransferase and TcCYP15A1 results in pupae and adults with shorter wings); Tribolium castaneum [Minakuchi 2015]
- physiological function (the methyl farnesoate epoxidase gene (MFE) is an indicator of juvenile hormone production. Virgin queens are distinguished by higher expression of forkhead box protein O and downregulated insulin-like peptides and juvenile hormone signaling, indicated by low expression of methyl farnesoate epoxidase (MFE) and transcription factor Krüppel homolog 1 (Kr-h1), while reproducing queens reveal an upregulation of MFE and vitellogenin together with insulin signaling. Workers exhibit an expression pattern of MFE and vitellogenin similar to that of reproducing queens. Males aere characterized by high Kr-h1expression and low vitellogenin level); Bombus terrestris terrestris [Jedlicka 2016]

Expression:
- down-regulated (starving reduces the enzyme expression); Blattella germanica [Abrisqueta 2014]

Localisation:
- membrane (the enzyme has a membrane anchor region at amino acids 2-19, the transmembrane region is located at amino acids 141-158); Epicauta chinensis [Jiang 2017]
- microsome (exclusively microsomal); Locusta migratoria [Feyereisen 1981]

Source tissue:
- CYP15A1 transcripts are not detected in the brain or fat body; Diploptera punctata [Helvig 2004]
- expression analysis of tissue-specific relative expression levels methyl farnesoate epoxidase (MFE) across castes of Bombus terrestris, overview; Bombus terrestris terrestris [Jedlicka 2016]
- gene mfe expression and juvenile hormone, JH, titers in the life cycle of the highly eusocial stingless bee, hemolymph JH titers for all life cycle stages of Melipona scutellaris queens and workers, overview. The JH titer is high in the second larval instar, drops in the third, and rises again as the larvae enter metamorphosis. During the pupal stage, mfe expression is initialy elevated, but then gradually drops to low levels before adult emergence. No variation is seen in the JH titer. In adult virgin queens, mfe expression and the JH titer are significantly elevated, possibly associated with their reproductive potential. For workers, JH titers are lower in foragers than in nurse bees, while mfe expression does not differ; Melipona scutellaris [Cardoso-Junior 2017]
- level of CYP15A1 mRNA is high in the embryonic stage as well as in the middle of the final larval instar. In the embryonic stage, the transcript level of CYP15A1 starts to increase 30 h after egg laying and peaks 54-60 h after egg laying; Tribolium castaneum [Minakuchi 2015]
- temporal and spatial expression patterns of gene EcMFE, relative expression profiles of EcMFE in tissues and developmental stages, overview. The expression level of EcMFE is high in the first instar larval stage. Transcripts of EcMFE, EcJHEH and EcJHAMT show a similar tendency with the cantharidin production in male blister beetles after mating; Epicauta chinensis [Jiang 2017]
- adult; Melipona scutellaris [Cardoso-Junior 2017]
- brain; Bombus terrestris terrestris [Jedlicka 2016]
- corpus allatum; Diploptera punctata, Tribolium castaneum, Blattella germanica [Andersen 1995, Minakuchi 2015, Abrisqueta 2014]
- corpus allatum (CYP15A1 transcripts are detected only in the corpora allata of day 5-mated females. Highest CYP15A1 transcript levels are observed on days 36, at the time of maximal biosynthetic activity of the glands, whereas the message is barely detectable on days 10, 15, and 20, after oviposition and during pregnancy, when juvenile hormone synthesis is low); Diploptera punctata [Helvig 2004]
- corpus allatum (clear relationship between methyl farnesoate levels and the total rate of juvenile hormone biosynthesis in individual pairs of glands. Methyl farnesoate levels rise 30fold during the spontaneous activity cycle, but never reach a level causing saturation of the methyl farnesoate epoxidase); Periplaneta americana [Pratt 1984]
- corpus allatum (gene mfe is exclusively expressed in the corpora allata); Melipona scutellaris [Cardoso-Junior 2017]
- crop; Bombus terrestris terrestris [Jedlicka 2016]
- fat body; Bombus terrestris terrestris [Jedlicka 2016]
- flight muscle; Bombus terrestris terrestris [Jedlicka 2016]
- gonad; Bombus terrestris terrestris [Jedlicka 2016]
- head (expression level of EcMFE is significantly high in the head of males); Epicauta chinensis [Jiang 2017]
- labial gland; Bombus terrestris terrestris [Jedlicka 2016]
- larva; Melipona scutellaris [Cardoso-Junior 2017]
- ovary (of workers and reproducing queens, high MFE expression in ovaries of bumblebee females); Bombus terrestris terrestris [Jedlicka 2016]
- pupa; Melipona scutellaris [Cardoso-Junior 2017]
- rectum; Bombus terrestris terrestris [Jedlicka 2016]
- ventriculus; Bombus terrestris terrestris [Jedlicka 2016]

Variants:
- EcMFE RNAi-mediated knockdown. In EcMFE dsRNA treatment, there are no significant differences between the treated group and controls until the 5th day after injection, when compared on cantharidin content, the cantharidin content is significantly reduced on the 7th day after injection; Epicauta chinensis [Jiang 2017]

Subunits:
- x * 54810, sequence calculation; Epicauta chinensis [Jiang 2017]
- x * 55000, SDS-PAGE; Diploptera punctata [Andersen 1995, Helvig 2004]

Molecular weight:
- 55000 Da (x * 55000, SDS-PAGE); Diploptera punctata [Andersen 1995, Helvig 2004]

pH optimum:
- 7.7 (assay at); Diploptera punctata [Helvig 2004]

Temperature optimum:
- 30 °C (assay at); Diploptera punctata [Helvig 2004]

pI:
- 8.29 (sequence calculation); Epicauta chinensis [Jiang 2017]

Cloning:
- expression in Sf9 cells; Tribolium castaneum [Minakuchi 2015]
- expression of the His-tagged enzyme in Escherichia coli; Diploptera punctata [Helvig 2004]
- gene CYP15A1, RT-PCR enzyme expression analysis; Blattella germanica [Abrisqueta 2014]
- gene EcMFE, DNA and amino acid sequence determination and analysis, phylogenetic analysis, quantitative RT-PCR enzyme expression analysis; Epicauta chinensis [Jiang 2017]
- gene mfe, DNA and amino acid sequence determination and analysis, phylogenetic analysis and tree, quantitative RT-PCR enzyme expression analysis; Melipona scutellaris [Cardoso-Junior 2017]
- gene MFE, quantitative RT-PCR enzyme expression analysis; Bombus terrestris terrestris [Jedlicka 2016]

Purification:
- recombinant His-tagged enzyme; Diploptera punctata [Helvig 2004]

Application:
- agriculture (the enzyme may be useful in the design and screening of selective insect control agents); Diploptera punctata [Helvig 2004]

Names used:
- CYP15A1; Tribolium castaneum, Diploptera punctata, Blattella germanica [Minakuchi 2015, Helvig 2004, Abrisqueta 2014]
- CYP15A1 protein; Blattella germanica [Abrisqueta 2014]
- EcMFE; Epicauta chinensis [Jiang 2017]
- methylfarnesoate epoxidase; Melipona scutellaris [Cardoso-Junior 2017]
- MFE; Bombus terrestris terrestris, Melipona scutellaris [Jedlicka 2016, Cardoso-Junior 2017]

References:
[Daimon 2013] Daimon, T.; Shinoda, T. Function, diversity, and application of insect juvenile hormone epoxidases (CYP15) (2013), Biotechnol. Appl. Biochem., 60, 82-91.
[Feyereisen 1981] Feyereisen, R.; Pratt, G.E.; Hamnett, A.F. Enzymic synthesis of juvenile hormone in locust corpora allata: evidence for a microsomal cytochrome P-450 linked methyl farnesoate epoxidase (1981), Eur. J. Biochem., 118, 231-238.
[Andersen 1995] Andersen, J.F.; Ceruso, M.; Unnithan, G.C.; Kuwano, E.; Prestwich, G.D.; Feyereisen, R. Photoaffinity labeling of methyl farnesoate epoxidase in cockroach corpora allata (1995), Insect Biochem. Mol. Biol., 25, 713-719.
[Pratt 1984] Pratt, G.; Jennings, R.; Weaver, R. The influence of a P450 inhibitor on methyl farnesoate levels in cockroach corpora allata, in vitro (1984), Insect Biochem., 14, 609-614.
[Minakuchi 2015] Minakuchi, C.; Ishii, F.; Washidu, Y.; Ichikawa, A.; Tanaka, T.; Miura, K.; Shinoda, T. Expressional and functional analysis of CYP15A1, a juvenile hormone epoxidase, in the red flour beetle Tribolium castaneum (2015), J. Insect Physiol., 80, 61-70.
[Helvig 2004] Helvig, C.; Koener, J.F.; Unnithan, G.C.; Feyereisen, R. CYP15A1, the cytochrome P450 that catalyzes epoxidation of methyl farnesoate to juvenile hormone III in cockroach corpora allata (2004), Proc. Natl. Acad. Sci. USA, 101, 4024-4029.
[Jedlicka 2016] Jedlicka, P.; Ernst, U.; Votavova, A.; Hanus, R.; Valterova, I. Gene expression dynamics in major endocrine regulatory pathways along the transition from solitary to social life in a bumblebee, Bombus terrestris (2016), Front. Physiol., 7, 574 .
[Abrisqueta 2014] Abrisqueta, M.; Sueren-Castillo, S.; Maestro, J.L. Insulin receptor-mediated nutritional signalling regulates juvenile hormone biosynthesis and vitellogenin production in the German cockroach (2014), Insect Biochem. Mol. Biol., 49, 14-23 .
[Cardoso-Junior 2017] Cardoso-Junior, C.A.M.; Silva, R.P.; Borges, N.A.; de Carvalho, W.J.; Walter, S.L.; Simoes, Z.L.P.; Bitondi, M.M.G.; Ueira Vieira, C.; Bonetti, A.M.; Hartfelder, K. Methyl farnesoate epoxidase (mfe) gene expression and juvenile hormone titers in the life cycle of a highly eusocial stingless bee, Melipona scutellaris (2017), J. Insect Physiol., 101, 185-194 .
[Jiang 2017] Jiang, M.; Lue, S.; Zhang, Y. Characterization of juvenile hormone related genes regulating cantharidin biosynthesis in Epicauta chinensis (2017), Sci. Rep., 7, 2308 .